Automatic matches of the figure's words to Homo sapiens gene names (unchecked): CA3, CA1, SIRT1

Caption: Progression of amyloidogenesis in parahippocampal region and hippocampal formation of mediotemporal lobe. The energy-demanding regions of the brain, most notably the entorhinal cortex (EC) of the parahippocampal region, resort to aerobic glycolysis as an alternate means of generating ATP. As a result, the NAD+ pool is reduced and the NAD+-dependent deacetylase Sirt1 becomes hypoactive. As Sirt1 has been recently demonstrated to increase α-secretase production (through RARβ deacetylation and subsequent ADAM10 transcription), the amyloidogenic phenotype becomes upregulated. That is, the reduced processing of AβPP through α-secretase (due to the reduction in α-secretase synthesis) is complemented by an increase in AβPP processing by β- and γ-secretases to yield Aβ peptides. An eventual accumulation Aβ into senile plaques occurs along the network of innervation as the degeneration spreads cortico-cortically.*DG = Dentate Gyrus, EC = Entorhinal Cortex, Sub = Subiculum, PP = Perforant Path
Paper: The Critical Role of the Sirtuin Pathway in Aging and Alzheimer Disease: Mechanistic and Therapeutic Considerations. David J. Bonda, et al. Lancet Neurol. ;10(3):275-279. PMC3163839, F3
Pathway figure: Progression of amyloidogenesis in parahippocampal region and hippocampal formation of mediotemporal lobe
